Coenzyme A biosynthesis in Stenotrophomonas maltophilia (strain K279a)

Class: Cofactor biosynthesis

Sub-pathway: CoA from (R)-pantothenate
Step 1 of 5: Type III pantothenate kinase, gene coaX (Smlt0283), UniProt B2FIV8, EC 2.7.1.33
  (R)-pantothenate + ATP = (R)-4'-phosphopantothenate + ADP + H(+) [RHEA:16373]
  Cofactors: NH4(+), K(+)
  Location: Cytoplasm
  Function: Catalyzes the phosphorylation of pantothenate (Pan), the first step in CoA biosynthesis.
  Evidence for the pathway: by sequence model
Step 4 of 5: Phosphopantetheine adenylyltransferase, gene coaD (Smlt1811), UniProt B2FLW4, EC 2.7.7.3
  (R)-4'-phosphopantetheine + ATP + H(+) = 3'-dephospho-CoA + diphosphate [RHEA:19801]
  Cofactors: Mg(2+)
  Location: Cytoplasm
  Function: Reversibly transfers an adenylyl group from ATP to 4'-phosphopantetheine, yielding dephospho-CoA (dPCoA) and pyrophosphate.
  Evidence for the pathway: by sequence model
